# tetrahydrocannabinolic acid synthase
EC 1.21.3.7
Class: Oxidoreductases > Catalysing the reaction X-H + Y-H = X-Y > With oxygen as acceptor
Systematic name: cannabigerolate:oxygen oxidoreductase (cyclizing, Delta9-tetrahydrocannabinolate-forming)
Also called: THCA synthase; Delta1-tetrahydrocannabinolic acid synthase

Reaction:
* cannabigerolate + O2 = Delta9-tetrahydrocannabinolate + H2O2

Reactions in KEGG:
* Cannabigerolate + Oxygen <=> Delta9-Tetrahydrocannabinolate + Hydrogen peroxide (R12101)

Substrates:
* cannabigerolate; O2

Products:
* Delta9-tetrahydrocannabinolate; H2O2

Pathways:
* Biosynthesis of various plant secondary metabolites (map00999)
* Metabolic pathways (map01100)
* Biosynthesis of secondary metabolites (map01110)

Comment:
* A flavoprotein (FAD). The cofactor is covalently bound. Part of the cannabinoids biosynthetic pathway in the plant Cannabis sativa. The enzyme can also convert cannabinerolate (the (Z)-isomer of cannabigerolate) to Delta9-THCA with lower efficiency. Whereas the product was originally called Delta1-tetrahydrocannabinolate, the recommended name according to systematic peripheral numbering is Delta9-tetrahydrocannabinolate.

Orthologs:
* tetrahydrocannabinolic acid synthase (THCAS, K20501)

History:
* EC 1.21.3.7 created 2012

References:
* Taura F et al. First direct evidence for the mechanism of Delta1-tetrahydrocannabinolic acid biosynthesis. J Am Chem Soc 117:9766-9767 (1995)
* Sirikantaramas S et al. The gene controlling marijuana psychoactivity: molecular cloning and heterologous expression of Delta1-tetrahydrocannabinolic acid synthase from Cannabis sativa L. J Biol Chem 279:39767-74 (2004) PMID:15190053
* Shoyama Y et al. Crystallization of Delta1-tetrahydrocannabinolic acid (THCA) synthase from Cannabis sativa. Acta Crystallogr Sect F Struct Biol Cryst Commun 61:799-801 (2005) PMID:16511162
* Shoyama Y et al. Structure and function of 1-tetrahydrocannabinolic acid (THCA) synthase, the enzyme controlling the psychoactivity of Cannabis sativa. J Mol Biol 423:96-105 (2012) PMID:22766313
